Schematic depiction of lncRNA-p21/EZH2/STAT3 pathway
LncRNA-p21 alters the antiandrogen enzalutamide-induced prostate cancer neuroendocrine differentiation via modulating the EZH2/STAT3 signaling. Jie Luo, et al. Nat Commun. 2019;10:2571. PMC6561926, Fig. 9

Schematic depiction of lncRNA-p21/EZH2/STAT3 pathway. Enz treatment induces lncRNA-p21 expression via regulating the AR binding to the lncRNA-p21 promoter in PCa cells. Highly expressed lncRNA-p21 competes with Hotair to interact with EZH2 and disrupt PRC2 complex (SUZ12 and EED). At the same time, lncRNA-p21 promotes AKT phosphorylated EZH2 on Serine 21 and enhances the STAT3 methylation by EZH2. The methylated STAT3 was activated and promotes the NED

Candidate Homo sapiens genes, from OCR of the figure and alias matching: HOTAIR, STAT3, AIR
